Regulator: RYK
Type: protein
Organism: Homo sapiens
Identifier: P34925
Protein name: Inactive tyrosine-protein kinase RYK

Targets:
1. RYK up-regulates DVL1 by binding. PMID 15454084
2. RYK up-regulates DVL2 by binding. PMID 15454084
3. RYK up-regulates DVL3 by binding. PMID 15454084
4. RYK up-regulates FZD8 by binding. PMID 17035295